A biosynthetic gene cluster
Organism: Streptomyces sp. Tu 6176 (NCBI taxon 1470557)
Biosynthetic class: PKS
Locus: KK106988.1, positions 1556260-1601776
Annotation: completeness unknown, quality questionable.

Genes, in cluster order
- CF54_07265 (EYT83457.1): hypothetical protein
- CF54_07270 (EYT83458.1): hypothetical protein
- CF54_07280 (EYT83454.1): regulatory protein. predicted role: regulatory
- CF54_07285 (EYT83455.1): hypothetical protein. domain order Polyketide_cyc
- CF54_07290 (EYT83456.1): ornithine aminotransferase. predicted role: biosynthetic, additional; domain order Aminotran_3
- CF54_07295 (EYT83459.1): hypothetical protein. predicted role: biosynthetic, additional; domain order TD
- CF54_07305 (EYT83452.1): hypothetical protein
- CF54_07310 (EYT83450.1): ABC transporter. predicted role: transport
- CF54_07315 (EYT83451.1): ABC transporter ATP-binding protein. predicted role: transport
- CF54_07325 (EYT83453.1): TetR family transcriptional regulator. predicted role: regulatory
- CF54_07330 (EYT83448.1): 4-phosphopantetheinyl transferase. predicted role: biosynthetic, additional; domain order ACPS
- CF54_07335 (EYT83449.1): phospho-2-dehydro-3-deoxyheptonate aldolase
- CF54_07345 (EYT83447.1): anthranilate synthase. predicted role: biosynthetic, additional
- CF54_07350 (EYT83441.1): isochorismatase. predicted role: biosynthetic, additional
- CF54_07355 (EYT83442.1): 2,3-dihydroxybenzoate-2,3-dehydrogenase. predicted role: biosynthetic, additional; domain order PKS_KR
- CF54_07360 (EYT83443.1): amidohydrolase
- CF54_07365 (EYT83444.1): phosphopantetheine-binding protein. predicted role: biosynthetic, additional; domain order PP-binding
- CF54_07370 (EYT83445.1): Triostin synthetase I. predicted role: biosynthetic, additional; domain order AMP-binding
- CF54_07375 (EYT83446.1): 3-oxoacyl-ACP synthase. predicted role: biosynthetic; domains ksIII
- CF54_07380 (EYT83440.1): coenzyme F390 synthetase. predicted role: biosynthetic, additional; domain order AMP-binding
- CF54_07385 (EYT83439.1): beta-ketoacyl synthase. predicted role: biosynthetic; domain order PKS_KS(Modular-KS) - PKS_AT - PKS_DH - PKS_KR - PKS_PP
- CF54_07390 (EYT83436.1): TetR family transcriptional regulator. predicted role: regulatory
- CF54_07395 (EYT83437.1): multidrug MFS transporter. predicted role: transport
- CF54_07400 (EYT83438.1): hypothetical protein. predicted role: regulatory
- CF54_07405 (EYT83434.1): SARP family transcriptional regulator. predicted role: regulatory
- CF54_07410 (EYT83435.1): polyketide synthase. predicted role: biosynthetic, additional; domain order ACP
- CF54_07415 (EYT83433.1): hypothetical protein. predicted role: biosynthetic; domain order PKS_KS(Hybrid-KS) - PKS_AT

References: PMID 25892546

This cluster makes nataxazole (MIBiG BGC0001213).

Compounds
- nataxazole: C23H16N2O5, 400.1059 Da; SMILES COC(=O)C1=C2N=C(OC2=CC=C1)C1=C2N=C(OC2=CC=C1)C1=C(C)C=CC=C1O; bioactivity: cytotoxic; database ids npatlas:NPA019425